Reaction: UDP-alpha-D-galactose:beta-D-galactosyl-(1->4)-beta-N-acetyl-D-glucosaminyl-R 3-alpha-D-galactosyltransferase
KEGG reaction R02791

## Equation
UDP-alpha-D-galactose + beta-D-Galactosyl-(1->4)-N-acetyl-beta-D-glucosaminyl-R <=> UDP + alpha-D-Galactosyl-1,3-beta-D-galactosyl-1,4-N-acetyl-D-glucosaminyl-R

## Compounds
* UDP (C00015, C9H14N2O12P2)
* UDP-alpha-D-galactose (C00052, C15H24N2O17P2)
* beta-D-Galactosyl-(1->4)-N-acetyl-beta-D-glucosaminyl-R (C00694, C14H24NO11R)
* alpha-D-Galactosyl-1,3-beta-D-galactosyl-1,4-N-acetyl-D-glucosaminyl-R (C04855, C20H34NO16R)

## Substrate-product pairs
* UDP / UDP-alpha-D-galactose (RC00005)
* beta-D-Galactosyl-(1->4)-N-acetyl-beta-D-glucosaminyl-R / alpha-D-Galactosyl-1,3-beta-D-galactosyl-1,4-N-acetyl-D-glucosaminyl-R (RC00049)

## Enzymes
* 2.4.1.152 4-galactosyl-N-acetylglucosaminide 3-alpha-L-fucosyltransferase (EC 2.4.1.87)

## Cross-references
* RHEA: 13016
